Part of the bicyclic autotrophic CO2 assimilation pathway in C
Properties of R-Citramalyl-Coenzyme A Lyase and Its Role in the Autotrophic 3-Hydroxypropionate Cycle of Chloroflexus aurantiacus . Silke Friedmann, et al. J Bacteriol. 2007 Apr;189(7):2906-2914. PMC1855784, F1

Part of the bicyclic autotrophic CO2 assimilation pathway in C. aurantiacus. The scheme shows the last two reactions of the first cycle and the known reactions of the second cycle. In the first cycle (3-hydroxypropionate cycle), two HCO3− are fixed to form glyoxylate as the first net fixation product. In the second cycle (glyoxylate assimilation cycle), glyoxylate and propionyl-CoA are condensed to erythro-β-methylmalyl-CoA (probably [2R,3S]-2-methylmalyl-CoA), which is converted to acetyl-CoA and pyruvate. SmtAB, succinyl-CoA:l-malate CoA transferase; Mcl, l-malyl-CoA lyase/erythro-β-methylmalyl-CoA lyase; Mcd, β-methylmalyl-CoA dehydratase; Sct, succinyl-CoA:R-citramalate CoA transferase; Ccl, R-citramalyl-CoA lyase.
